Causal activity model. Organism: Danio rerio.

1. activity of bcas2 [mutant phenotype: PMID 30482793]
   is causally upstream of or within step 2 (alternative mRNA splicing, via spliceosome) [mutant phenotype: PMID 30482793]

2. alternative mRNA splicing, via spliceosome
   input: mdm4 [PMID 30482793]

3. activity of bcas2 [mutant phenotype: PMID 30482793]
   is causally upstream of definitive hemopoiesis [mutant phenotype: PMID 30482793]

Gene products: bcas2, mdm4

Model: bcas2 upstream of mdm4 spicing